Pathway: pyridoxine 5'-phosphate biosynthesis
Organism: Helicobacter pylori (strain P12)

Class: Cofactor biosynthesis

Sub-pathway: pyridoxine 5'-phosphate from D-erythrose 4-phosphate
Step 4 of 5: 4-hydroxythreonine-4-phosphate dehydrogenase, gene pdxA (HPP12_1574), UniProt B6JP92, EC 1.1.1.262
  4-(phosphooxy)-L-threonine + NAD(+) = 3-amino-2-oxopropyl phosphate + CO2 + NADH [RHEA:32275]
  Cofactors: Zn(2+), Mg(2+), Co(2+)
  Location: Cytoplasm
  Evidence for the pathway: by sequence model
Step 5 of 5: Pyridoxine 5'-phosphate synthase, gene pdxJ (HPP12_1573), UniProt B6JP91, EC 2.6.99.2
  3-amino-2-oxopropyl phosphate + 1-deoxy-D-xylulose 5-phosphate = pyridoxine 5'-phosphate + phosphate + 2 H2O + H(+) [RHEA:15265]
  Location: Cytoplasm
  Function: Catalyzes the complicated ring closure reaction between the two acyclic compounds 1-deoxy-D-xylulose-5-phosphate (DXP) and 3-amino-2-oxopropyl phosphate (1-amino-acetone-3-phosphate or AAP) to form pyridoxine 5'-phosphate (PNP) and inorganic phosphate.
  Evidence for the pathway: by sequence model
